One subsystem of iECH74115_1262, a genome-scale metabolic model of Escherichia coli O157:H7 str. EC4115: 1 reaction and 3 genes.

reaction | equation | compartment | EC | gene rule | PMID
Phenylacetic acid transport via outer membrane porin | Phenylacetic acid [extracellular space] <=> Phenylacetic acid [periplasm] | several | - | phoE or ompF or ompC | -

Genes: phoE, ompF, ompC

Subsystem: Aromatic Acid Breakdown